# tif211

Organism: Schizosaccharomyces pombe
Source: Gene Ontology annotations (PomBase)

Repressed targets (5):
- tif224 (SPAC21E11.06), translation initiation factor eIF2B delta subunit tif224: target of guanyl nucleotide exchange factor inhibitor activity, author statement, during or as part of cytoplasmic translational initiation, integrated stress response signaling, PMID 31048492
- tif222 (SPAC343.14c), translation initiation factor eIF2B beta subunit: target of guanyl nucleotide exchange factor inhibitor activity, author statement, during or as part of cytoplasmic translational initiation, integrated stress response signaling, PMID 31048492
- tif223 (SPAC4D7.09), translation initiation factor eIF2B gamma subunit tif223: target of guanyl nucleotide exchange factor inhibitor activity, author statement, during or as part of cytoplasmic translational initiation, integrated stress response signaling, PMID 31048492
- tif225 (SPAC8C9.15c), translation initiation factor eIF2B epsilon subunit tif225: target of guanyl nucleotide exchange factor inhibitor activity, author statement, during or as part of cytoplasmic translational initiation, integrated stress response signaling, PMID 31048492
- gcn3 (SPCC11E10.07c), translation initiation factor eIF2B alpha subunit Gcn3: target of guanyl nucleotide exchange factor inhibitor activity, author statement, during or as part of cytoplasmic translational initiation, integrated stress response signaling, PMID 31048492

Regulator gene: SPAC3G9.09c, translation initiation factor eIF2 subunit alpha
